Lost & found: C9ORF72 and the autophagy pathway in ALS/FTD
Lost & found: C9ORF72 and the autophagy pathway in ALS/FTD . Sandra Almeida, et al. EMBO J. 2016 Jun 15;35(12):1251-1253. PMC4910530, Figure 1

Sellier et al () identified a novel complex consisting of C9ORF72, WDR41, and SMCR8 that serves as a GEF for RAB39b. This complex may play a modulatory role in the initiation of autophagy in certain cell types, but detailed molecular mechanisms remain unclear. Key functions of many other ALS/FTD disease proteins (in red) in some steps of the autophagy and endosomal–lysosomal pathways are also highlighted. MVB, multivesicular body.

Automatic matches of the figure's words to Homo sapiens gene names (unchecked): CHMP2B, TMEM106B, TBK1, VCP, WDR41, C9orf72
